Adenylate cyclase (CYR1, YJL005W, UniProt P08678); also called ATP pyrophosphate-lyase, Adenylyl cyclase

Organism: Saccharomyces cerevisiae S288C
EC: 4.6.1.1
General function: Involved in phosphorus-oxygen lyase activity
Specific function: Plays essential roles in regulation of cellular metabolism by catalyzing the synthesis of a second messenger, cAMP

Pathways:
Purine metabolism (ec00230)

Reactions:
Adenosine triphosphate => Pyrophosphate + 3',5'-cyclic AMP

Metabolites:
3',5'-cyclic AMP; Adenosine triphosphate; Pyrophosphate

Gene Ontology:
Function: ion binding; cation binding; metal ion binding; catalytic activity; magnesium ion binding; protein binding; cyclase activity; adenylate cyclase activity; phosphorus-oxygen lyase activity; lyase activity; binding
Process: nucleoside monophosphate metabolic process; nucleoside monophosphate biosynthetic process; cyclic nucleotide biosynthetic process; metabolic process; nitrogen compound metabolic process; cellular nitrogen compound metabolic process; nucleobase, nucleoside, nucleotide and nucleic acid metabolic process; nucleobase, nucleoside and nucleotide metabolic process; biological regulation; nucleoside phosphate metabolic process; regulation of biological process; regulation of cellular process; nucleotide metabolic process; signal transduction; purine nucleotide metabolic process; cAMP biosynthetic process; purine nucleotide biosynthetic process; signaling; signaling pathway; intracellular signaling pathway

References:
PMID 2934138, PMID 8641269, PMID 3327602, PMID 1991451, PMID 15665377, PMID 17330950, PMID 17287358, PMID 17563356, PMID 18407956